Organism: Helicobacter pylori (strain HPAG1)

Member: Phosphatidylglycerol--prolipoprotein diacylglyceryl transferase, gene lgt (HPAG1_0939), UniProt Q1CSR6, EC 2.5.1.145
  L-cysteinyl-[prolipoprotein] + a 1,2-diacyl-sn-glycero-3-phospho-(1'-sn-glycerol) = an S-1,2-diacyl-sn-glyceryl-L-cysteinyl-[prolipoprotein] + sn-glycerol 1-phosphate + H(+) [RHEA:56712]
  Location: Cell inner membrane; Multi-pass membrane protein
  Function: Catalyzes the transfer of the diacylglyceryl group from phosphatidylglycerol to the sulfhydryl group of the N-terminal cysteine of a prolipoprotein, the first step in the formation of mature lipoproteins.
  Evidence for the pathway: by sequence model

Pathway: lipoprotein biosynthesis (diacylglyceryl transfer) (protein modification) in Helicobacter pylori (strain HPAG1).
